Siderophore biosynthesis in Staphylococcus aureus (strain Mu50 / ATCC 700699)

Class: Siderophore biosynthesis

Member: N-(2-amino-2-carboxyethyl)-L-glutamate synthase, gene sbnA (SAV0116), UniProt Q932K9, EC 2.5.1.140
  O-phospho-L-serine + L-glutamate = N-[(2S)-2-amino-2-carboxyethyl]-L-glutamate + phosphate + H(+) [RHEA:52384]
  Cofactors: pyridoxal 5'-phosphate
  Evidence for the pathway: by similarity
